Participants:
- L-citrulline [L-citrulline zwitterion]: CHEBI:57743; formula C6H13N3O3, charge 0; SMILES NC(=O)NCCC[C@H]([NH3+])C(=O)[O-]
- H(+) [hydron]: CHEBI:15378; formula H, charge 1; SMILES [H+]
- isocyanate [isocyanic acid]: CHEBI:29202; formula CHNO, charge 0; SMILES N=C=O
- L-ornithine [L-ornithinium(1+)]: CHEBI:46911; formula C5H13N2O2, charge 1; SMILES [NH3+]CCC[C@H]([NH3+])C(=O)[O-]
Reaction SMILES (left to right): NC(=O)NCCC[C@H]([NH3+])C(=O)[O-].[H+]>>N=C=O.[NH3+]CCC[C@H]([NH3+])C(=O)[O-]
Status: approved, chemically balanced.

Enzymes curated in Swiss-Prot (2 proteins, 2 organisms):
- Homo sapiens (Human): LACC1, Purine nucleoside phosphorylase LACC1 (Q8IV20; physiological direction left-to-right; experimental; PMID:35978195)
- Mus musculus (Mouse): Lacc1, Purine nucleoside phosphorylase LACC1 (Q8BZT9; physiological direction left-to-right; experimental; PMID:35978195)

Literature: PMID:35978195

These participants make up RHEA:83407: L-citrulline + H(+) = isocyanate + L-ornithine
